Regulon: NtrC regulon
Organism: Gluconacetobacter diazotrophicus PAl 5
Source: RegPrecise 3
Regulator type: Transcription factor
Regulation mode: activator (repressor)
Size: 7 genes in 2 operons
Method: comparative genomics reconstruction; positions are relative to the first gene's start codon
Biological process: Nitrogen assimilation
Effector: Phosphorylated NtrB, signal histidine kinase
Regulator family: Fis
Regulator locus tag: Gdia_0485
Regulog: NtrC - Rhodospirillales

Regulated operons:
- glnK-amtB. Site: AGCCCATAAATCAGGCA at -174 (score 4.2). Genes: glnK (Gdia_0597): Nitrogen regulatory protein P-II; amtB (Gdia_0598): Ammonium transporter.
- nifR3-ntrB-ntrC-ntrY-ntrX. Site: TGCTTAAATCCTGGGCA at -101 (score 4.7). Genes: nifR3 (Gdia_0487): Nitrogen assimilation transcriptional regulator NtrX, Fis family; ntrB (Gdia_0486): Nitrogen regulation protein NR(II) (EC 2.7.3.-); ntrC (Gdia_0485): Nitrogen regulation protein NR(I), Fis family; ntrY (Gdia_0484): Nitrogen regulation protein NtrY, sensor kinase (EC 2.7.3.-); ntrX (Gdia_0483): Nitrogen assimilation transcriptional regulator NtrX, Fis family.
